MNXR146864: ATP:protein phosphotransferase

Reaction: Phosphoprotein + ADP = ATP + Protein
Not balanced or not checked.
Compounds:
- Phosphoprotein (MNXM3278; keggC:C00562)
- ADP (MNXM40333; chebi:456216), C10H12N5O10P2, charge -3, SMILES NC1=NC=NC2=C1N=CN2[C@@H]1O[C@H](COP(=O)([O-])OP(=O)([O-])[O-])[C@@H](O)[C@H]1O
- ATP (MNXM3; chebi:30616), C10H12N5O13P3, charge -4, SMILES NC1=NC=NC2=C1N=CN2[C@@H]1O[C@H](COP(=O)([O-])OP(=O)([O-])OP(=O)([O-])[O-])[C@@H](O)[C@H]1O
- Protein (MNXM733321; keggC:C00017), C4H6N2O3*2, charge 0, SMILES [*][C@H](N)C(=O)N[C@@H]([*])C(=O)O
EC numbers: 2.7.11.1 (non-specific serine/threonine protein kinase); 2.7.11.10 (IkappaB kinase); 2.7.11.8 (Fas-activated serine/threonine kinase); 2.7.11.9 ([Goodpasture-antigen-binding protein] kinase)

The same reaction in each source database:
- KEGG R00162 (ATP:protein phosphotransferase; ATP:protein phosphotransferase (Ca2+/calmodulin-dependent)): ATP + Protein <=> ADP + Phosphoprotein
